MNXR166234: mRNA (2'-O-methyladenosine-N(6)-)-methyltransferase

Reaction: a 5'-end (N(7)-methyl 5'-triphosphoguanosine)-(2'-O-methyladenosine) in mRNA + S-adenosyl-L-methionine = a 5'-end (N(7)-methyl 5'-triphosphoguanosine)-(N(6),2'-O-dimethyladenosine) in mRNA + S-adenosyl-L-homocysteine
Not balanced or not checked.
Compounds:
- a 5'-end (N(7)-methyl 5'-triphosphoguanosine)-(2'-O-methyladenosine) in mRNA (MNXM1090319; rheaG:11518)
- S-adenosyl-L-methionine (MNXM1363767; chebi:59789), C15H23N6O5S, charge 1, SMILES C[S+](CC[C@H]([NH3+])C(=O)[O-])C[C@H]1O[C@@H](N2C=NC3=C2N=CN=C3N)[C@H](O)[C@@H]1O
- a 5'-end (N(7)-methyl 5'-triphosphoguanosine)-(N(6),2'-O-dimethyladenosine) in mRNA (MNXM1090320; rheaG:11519)
- S-adenosyl-L-homocysteine (MNXM1102167; chebi:57856), C14H20N6O5S, charge 0, SMILES NC1=NC=NC2=C1N=CN2[C@@H]1O[C@H](CSCC[C@H]([NH3+])C(=O)[O-])[C@@H](O)[C@H]1O
EC numbers: 2.1.1.62 (mRNA (2'-O-methyladenosine-N(6)-)-methyltransferase)

The same reaction in each source database:
- Rhea 22744: a 5'-end (N(7)-methyl 5'-triphosphoguanosine)-(2'-O-methyladenosine) in mRNA + S-adenosyl-L-methionine = a 5'-end (N(7)-methyl 5'-triphosphoguanosine)-(N(6),2'-O-dimethyladenosine) in mRNA + S-adenosyl-L-homocysteine + H(+)
